MNXR196380: dTDP-L-4-epi-vancosamine:desvancosaminyl-vancomycin vancosaminyltransferase

Reaction: dTDP-beta-L-4-epi-vancosamine (MNXM11463) + devancoaminyl-vancomycin (MNXM1368151) = chloroorienticin B (MNXM1371148) + dTDP (MNXM152) + H(+) (MNXM1)
Mass and charge balanced.
Compounds:
- dTDP-beta-L-4-epi-vancosamine (MNXM11463; chebi:75957), C17H28N3O13P2, charge -1, SMILES CC1=CN([C@H]2C[C@H](O)[C@@H](COP(=O)([O-])OP(=O)([O-])O[C@@H]3C[C@](C)([NH3+])[C@@H](O)[C@H](C)O3)O2)C(=O)NC1=O
- devancoaminyl-vancomycin (MNXM1368151; chebi:75953), C59H62Cl2N8O22, charge 0, SMILES C[NH2+][C@H](CC(C)C)C(=O)N[C@H]1C(=O)N[C@@H](CC(N)=O)C(=O)N[C@H]2C(=O)N[C@H]3C(=O)N[C@H](C(=O)N[C@H](C(=O)[O-])C4=C(C(O)=CC(O)=C4)C4=CC3=CC=C4O)[C@H](O)C3=CC=C(OC4=C(O[C@@H]5O[C@H](CO)[C@@H](O)[C@H](O)[C@H]5O)C(=CC2=C4)OC2=C(Cl)C=C(C=C2)[C@H]1O)C(Cl)=C3
- chloroorienticin B (MNXM1371148; chebi:75963), C66H76Cl2N9O24, charge 1, SMILES C[NH2+][C@H](CC(C)C)C(=O)N[C@H]1C(=O)N[C@@H](CC(N)=O)C(=O)N[C@H]2C(=O)N[C@H]3C(=O)N[C@H](C(=O)N[C@H](C(=O)[O-])C4=C(C(O)=CC(O)=C4)C4=CC3=CC=C4O)[C@H](O[C@H]3C[C@](C)([NH3+])[C@@H](O)[C@H](C)O3)C3=CC=C(OC4=C(O[C@@H]5O[C@H](CO)[C@@H](O)[C@H](O)[C@H]5O)C(=CC2=C4)OC2=C(Cl)C=C(C=C2)[C@H]1O)C(Cl)=C3
- dTDP (MNXM152; chebi:58369), C10H13N2O11P2, charge -3, SMILES CC1=CN([C@H]2C[C@H](O)[C@@H](COP(=O)([O-])OP(=O)([O-])[O-])O2)C(=O)NC1=O
- H(+) (MNXM1; mnx:PROTON), H, charge 1, SMILES [H+]
EC numbers: 2.4.1.311 (dTDP-epi-vancosaminyltransferase)

The same reaction in each source database:
- KEGG R10595 (dTDP-L-4-epi-vancosamine:desvancosaminyl-vancomycin vancosaminyltransferase): dTDP-L-epivancosamine + Desvancosaminyl-vancomycin <=> dTDP + Chloroorienticin B
- Rhea 38591: dTDP-beta-L-4-epi-vancosamine + devancoaminyl-vancomycin = chloroorienticin B + dTDP + H(+)
